Complex: BAG1-NR3C1 complex
Species: Homo sapiens
Database: CORUM
Description: In the presence of ligand (dexamethasone), RAP46 is specifically recruited from the cytoplasm into the nucleus by the activated glucocorticoid receptor (NR3C1; GR). In the liganded state, when both the GR and MR are in the nucleus, RAP46 (BAG-1M) and BAG-1L downregulate the transactivation function of only the GR. BAG-1, a shorter isoform with only a duplication of the [EEX4] sequence, does not inhibit GR activity. In another study, association of RAP46 and the GR has been shown in vitro in a glutathione S-transferase pull-down assay (PMID: 9603979).
Synonyms: RAP46-GR complex
Functions: nucleus; regulation of DNA-templated transcription; cellular response to glucocorticoid stimulus
Drugs: Using luciferase reporter gene experiments in COS-7 cells, it was shown that dexamethasone activates the formation of the BAG1-NR3C1 complex (PMID: 9590696).
Cell line: COS-7 cells
Purification: fluorescence microscopy; luminiscence technology
Reference: PMID 9590696

Subunits (2):
- BAG1 (BAG cochaperone 1): BAG family molecular chaperone regulator 1
- NR3C1 (nuclear receptor subfamily 3 group C member 1): Glucocorticoid receptor
